EC 3.4.14.5: dipeptidyl-peptidase IV (BRENDA) (part 17 of 33)
Reaction: release of an N-terminal dipeptide, Xaa-Yaa-/-Zaa-, from a polypeptide, preferentially when Yaa is Pro, provided Zaa is neither Pro nor hydroxyproline
Source tissue in Homo sapiens: meconium [Caporale 1985]; lymphocyte (normal and cells of chronic lymphocytic leukemia of the T type. The enzyme is absent in T cells bearing the Fc receptor for IgM) [Mentlein 1984]; lymphocyte [Schön 1984, De Meester 1992, Schön 1991, Oefner 2003, Lorey 2003, Moore 2008, Pei 2008, Kotackova 2009, Fletcher 2010]; kidney [Heins 1984, Oefner 2003, Leiting 2003, Green 2006b, Pei 2008, Yu 2010]; fibroblast [Saison 1983, Tang 2009, Kotackova 2009]; placenta [Püschel 1982, Mentlein 1982, Miller 2006, Green 2006b, Lai 2007, Moore 2008, Pei 2008, Connolly 2008]; submandibular gland [Kojima 1980]; serum [Shibuya-Saruta 1996, Oefner 2003, Durinx 2000, Kuepeli 2009, Diez-Torrubia 2010, Fletcher 2010]; lymphocyte (nitrogen-stimulated. Increase in specific activity of the enzyme is characteristic of a new population of cells) [Hendriks 1988]; lymphocyte (extoenzyme in cell membrane) [Schön 1987]; prostasome [Lambeir 1996]; kidney (membrane-bound) [Iwaki-Egawa 1998]; serum (membrane-bound enzyme loses its transmembrane domain upon release into the serum) [Iwaki-Egawa 1998]; urine [Chikuma 1990]; epithelium [Oefner 2003]; exocrine acinar cell [Oefner 2003]; seminal plasma [Oefner 2003, Durinx 2000, Brandt 2006]; B-lymphocyte (cell surface) [Mrestani-Klaus 2000]; T-lymphocyte (cell surface) [Mrestani-Klaus 2000]; T-cell [Kaehne 2000, Durinx 2000, Lorey 2003, Busek 2004]; Hs-294 cell (neuroectodermal melanoma cell line, proliferating and quiescent populations) [Malik 2003]; Hs-683 cell (neuroectodermal glioma cell line, proliferating and quiescent populations) [Malik 2003]; no activity in cell lines SK-MEL-28 and T98G [Malik 2003]; neuroectoderm [Malik 2003]; SK-MEL-1 cell (neuroectodermal, melanoma cell line, proliferating and quiescent populations) [Malik 2003]; U-138 cell (neuroectodermal glioma cell line, proliferating and quiescent populations) [Malik 2003]; U-373MG cell (neuroectodermal cell line, low activity in proliferating population, quiescent population) [Malik 2003]; U-87MG cell (neuroectodermal glioma cell line, proliferating and quiescent populations) [Malik 2003]; endothelium (glomerular endothelial cells) [Pala 2003]; B-cell [Durinx 2000]; endothelium [Durinx 2000]; basal cell carcinoma cell [Busek 2004]; hairy cell leukemia cell [Busek 2004]; hepatocarcinoma cell (CD26) [Busek 2004]; lung adenocarcinoma cell [Busek 2004, Yu 2010]; lymphocyte (increased enzyme activity in chronic lymphocytic leukemia) [Busek 2004]; melanocyte [Busek 2004]
Source tissue in Homo sapiens: changes in enzyme expression are observed in numerous types of human malignancies as well as in blood plasma of cancer patients [Busek 2004]; ovarian carcinoma cell (overexpression) [Busek 2004]; plasma [Busek 2004]; prostate tumor cell [Busek 2004]; T-cell leukemia cell [Busek 2004]; T-cell lymphoma cell [Busek 2004]; thyroid carcinoma cell [Busek 2004, Yu 2010]; spleen [Aertgeerts 2004b, Miller 2006, Yu 2010]; blood plasma [Sakashita 2006, Ahren 2007a, Fukushima 2008a, Yoshida 2007, Yasuda 2006, Duffy 2007b, Yates 2007, Matsuyama-Yokono 2008, Ammirati 2009, Fukushima 2008b, Christopher 2008, Gupta 2009a, Pei 2008, Deacon 2008b, Garcia-Soria 2008, Dai 2008, Lee 2008, Gallwitz 2008, Serra 2008, Someya 2008, Yeh 2010, Lim 2009, Wang 2009, Kotackova 2009, Beesley 2009]; T-lymphocyte cell line (CEM, C8166, Molt4/C8, MT-4) [Balzarini 2004]; T-cell (mitogen- or anti-CD3-stimulated) [Reinhold 2007]; bone marrow (high activity) [Miller 2006]; epithelial cell [Miller 2006, Tang 2009, Yu 2010]; intestine (high activity) [Miller 2006]; kidney (high activity) [Miller 2006]; liver [Miller 2006, Moore 2008, Pei 2008, Yu 2010]; lymphoid cell [Miller 2006]; marrow cell [Miller 2006]; pancreas [Miller 2006, Green 2006b, Yu 2010]; thymus [Miller 2006, Green 2006b, Yu 2010]; vascular endothelium [Miller 2006]; nose (levels of tissue DPP-4 are reduced in nasal tissue of human subjects with chronic rhinosinusitis) [Drucker 2007]; adrenal gland [Green 2006b]; biliary duct [Green 2006b]; brain (endothelium) [Green 2006b]; endothelium (of spleen, lung, brain and vessels supplying the liver) [Green 2006b]; gastrointestinal tract [Green 2006b]; lung (endothelium) [Green 2006b]; lymph node [Green 2006b, Yu 2010]; mammary gland [Green 2006b]; prostate [Green 2006b]; salivary gland [Green 2006b]; spleen (endothelium) [Green 2006b]; sweat gland [Green 2006b]; uterus [Green 2006b, Yu 2010]; hematopoietic stem cell [Campbell 2008]; blood serum [Byrd 2008]; blood serum (activity is increased in sera from individuals with angiotensin-converting enzyme inhibitor-associated angioedema compared with angiotensin-converting enzyme inhibitor-exposed control subjects without angioedema) [Byrd 2008]; sebocyte [Thielitz 2007]; Caco-2 cell [Madar 2006, Eckhardt 2007, Hu 2009, Pei 2008, Thomas 2008, Pentzien 2008]; Hep-G2/C3A cell [Davoodi 2007]; HT-29 cell [Masur 2006]; PBMC (from cord blood) [Campbell 2007b]; hematopoietic stem cell (from umbilical cord blood) [Christopherson 2007]
Source tissue in Homo sapiens: breast [Moore 2008]; endothelial cell [Moore 2008, Pei 2008, Kotackova 2009]; intestine [Moore 2008, Pei 2008]; kidney (most densely located in the kidney) [Moore 2008]; macrophage [Moore 2008]; ovary [Moore 2008]; thyroid gland [Moore 2008]; blood [Tang 2009, Vanderheyden 2009]; PBMC cell line [Tang 2009]; semen [Jost 2009]; kidney (highly expressed in kidney) [Gupta 2009a]; prostate gland [Pei 2008]; skin [Pei 2008]; eosinophil [Forssmann 2008]; A-549 cell [Kuehlmann 2009, Dimitrova 2012]; monocyte [Kuehlmann 2009]; ES-2 cell [Kajiyama 2010]; HEY cell [Kajiyama 2010]; HRA cell [Kajiyama 2010]; KOC-7C cell [Kajiyama 2010]; NOS-2 cell [Kajiyama 2010]; NOS-4 cell [Kajiyama 2010]; ovarian carcinoma cell [Kajiyama 2010, Yu 2010]; RMG-I cell [Kajiyama 2010]; RMG-II cell [Kajiyama 2010]; SKOV-3 cell [Kajiyama 2010]; TAOV cell [Kajiyama 2010]; pleura [Kuepeli 2009]; B-cell chronic lymphocytic leukemia cell [Yu 2010]; capillary endothelial cell [Yu 2010]; endometrial adenocarcinoma cell [Yu 2010]; esophageal cancer cell [Yu 2010]; gut [Yu 2010]; hepatocellular carcinoma cell [Yu 2010]; mucous gland (acinar cells of mucous glands) [Yu 2010]; prostate cancer cell [Yu 2010]; salivary gland (acinar cells of salivary glands) [Yu 2010]; cardiac muscle [Kotackova 2009]; cerebrospinal fluid [Kotackova 2009]; colon adenocarcinoma cell [Kotackova 2009]; endometrial cancer cell [Kotackova 2009]; epithelial cell (DPP-IV is localized only in epithelial cells of vessels of the blood-brain barrier and on ependyma) [Kotackova 2009]; follicular thyroid cancer cell [Kotackova 2009]; glioma cell [Kotackova 2009]; lung cancer cell [Kotackova 2009]; melanoma cell [Kotackova 2009]; skeletal muscle [Kotackova 2009]; fibroblast (fibroblasts from patients with Fabry disease and a healthy person) [Maalouf 2010]; endothelial cell line (HCEC) [Lawandi 2009]; fibroblast (lung-derived and skin-derived) [Lawandi 2009]; glioblastoma cell [Lawandi 2009]; commercial preparation (commercial solution of human serum albumin) [Bar-Or 2013]; JAR cell [Li 2014]; trophoblast [Li 2014]; lung (fetal lung-derived cells. Surface and total dipeptidyl peptidase activities of P cells are correspondingly 7-8 and 3-10 times higher than those of SK-MES-1 and A549 cells) [Dimitrova 2012]; SK-MES-1 cell [Dimitrova 2012]; squamous cell carcinoma cell (squamous lung carcinoma, enzymic activity is restricted to the connective tissue stroma surrounding the dipeptidyl peptidase IV-negative tumor foci) [Dimitrova 2012]
Source tissue in Homo sapiens: pancreatic alpha cell (the enzyme is coexpressed with fibroblast activation protein in adult humans) [Busek 2015]; pancreatic islet (the enzyme is coexpressed with fibroblast activation protein in adult humans) [Busek 2015]
Post-translational modification in Homo sapiens: side-chain modification (glycoprotein) [Püschel 1982, Iwaki-Egawa 1998, Misumi 1992]; side-chain modification (30% carbohydrate) [Püschel 1982]; side-chain modification (nine potential N-linked glycosylation sites are predicted from the amino acid sequence) [Misumi 1992]; glycoprotein [Oefner 2003, Hiramatsu 2003a, McIntosh 2008, Gupta 2009a, Pei 2008, Kotackova 2009]; glycoprotein (heterologous glycosylation, several isozymes) [Baer 2003]; glycoprotein (heavily glycosylated, differing in the pattern dependent on the enzyme origin) [Durinx 2000]; glycoprotein (11% glycosylation) [Rasmussen 2003]; glycoprotein (9 N-glycosylation sites, glycosylation is no prerequisite for enzyme activity, dimerization or binding of adenosine deaminase, structural analysis) [Aertgeerts 2004a]; glycoprotein (N-glycosylation sites are N85, N92, N150, N219, N229, N281, N321, N520, N685, glycosylation is not important for catalytic activity, homodimer formation and adenosine deaminase binding) [Aertgeerts 2004b]; glycoprotein (at Asn85, Asn150, and Asn229, glycosylation reduces the activity, and is not necessary for thermal stability) [Thoma 2003]; glycoprotein (glycosylation can be estimated to account for 24% of the molecular mass of the whole glycosylated protein) [Zhu 2013]
Variants in Homo sapiens: N150A (site-directed mutagenesis, glycosylation site mutant, unaltered dimerization compared to the wild-type, 60% increased activity if expressed in Hi5 cells, unaltered activity if expressed in Sf9 cells) [Aertgeerts 2004a]; N150A (kcat/Km for mutant enzyme expressed in Sf9 insect cells is identical to of wild-type value for the substrate Ala-Pro-7-amido-4-trifluoromethylcoumarin and 110% of wild-type value for the substrate Gly-Pro-4-nitroanilide) [Aertgeerts 2004a]; N219A (site-directed mutagenesis, glycosylation site mutant, unaltered dimerization compared to the wild-type, increased binding to adenosine deaminase of the mutant if expressed in Sf9 cells, increased activity if expressed in Hi5 cells, slightly altered activity if expressed in Sf9 cells) [Aertgeerts 2004a]; N219A (kcat/Km for mutant enzyme expressed in Sf9 insect cells is 92% of wild-type value for the substrate Ala-Pro-7-amido-4-trifluoromethylcoumarin and 110% of wild-type value for the substrate Gly-Pro-4-nitroanilide) [Aertgeerts 2004a]; N229A (site-directed mutagenesis, glycosylation site mutant, unaltered dimerization compared to the wild-type, 90% increased activity if expressed in Hi5 cells, reduced activity if expressed in Sf9 cells) [Aertgeerts 2004a]; N229A (kcat/Km for mutant enzyme expressed in Sf9 insect cells is 70% of wild-type value for the substrate Ala-Pro-7-amido-4-trifluoromethylcoumarin and 73% of wild-type value for the substrate Gly-Pro-4-nitroanilide) [Aertgeerts 2004a]; N281A (site-directed mutagenesis, glycosylation site mutant, unaltered dimerization compared to the wild-type, 40% increased activity if expressed in Hi5 cells, reduced activity if expressed in Sf9 cells) [Aertgeerts 2004a]; N281A (kcat/Km for mutant enzyme expressed in Sf9 insect cells is 85% of wild-type value for the substrate Ala-Pro-7-amido-4-trifluoromethylcoumarin and 92% of wild-type value for the substrate Gly-Pro-4-nitroanilide) [Aertgeerts 2004a]; N321A (site-directed mutagenesis, glycosylation site mutant, unaltered dimerization compared to the wild-type, slightly increased binding to adenosine deaminase of the mutant if expressed in Sf9 cells, increased activity if expressed in Hi5 cells, reduced activity if expressed in Sf9 cells) [Aertgeerts 2004a]; N321A (kcat/Km for mutant enzyme expressed in Sf9 insect cells is 50% of wild-type value for the substrate Ala-Pro-7-amido-4-trifluoromethylcoumarin and 54% of wild-type value for the substrate Gly-Pro-4-nitroanilide) [Aertgeerts 2004a]

References:
[Caporale 1985] Caporale, C.; Fontanella, A.; Petrilli, P.; Pucci, P.; Molinaro, M.F.; Picone, D.; Auricchio, S. Isolation and characterization of dipeptidyl peptidase IV from human meconium. Functional role of beta-casomorphins (1985), FEBS Lett., 184, 273-277.
[Mentlein 1984] Mentlein, R.; Heymann, E.; Scholz, W.; Feller, A.C.; Flad, H.D. Dipeptidyl peptidase IV as a new surface marker for a subpopulation of human T-lymphocytes (1984), Cell. Immunol., 89, 11-19.
[Schön 1984] Schön, E.; Demuth, H.U.; Barth, A.; Ansorge, S. Dipeptidyl peptidase IV of human lymphocytes. Evidence for specific hydrolysis of glycylproline p-nitroanilide in T-lymphocytes (1984), Biochem. J., 223, 255-258.
[Heins 1984] Heins, J.; Neubert, K.; Barth, A.; Canizaro, P.C.; Behal, F.J. Kinetic investigation of the hydrolysis of aminoacyl p-nitroanilides by dipeptidyl peptidase IV from human and pig kidney (1984), Biochim. Biophys. Acta, 785, 30-35.
[Saison 1983] Saison, M.; Verlinden, J.; van Leuven, F.; Cassiman, J.J.; van den Berghe, H. Identification of cell surface dipeptidylpeptidase IV in human fibroblasts (1983), Biochem. J., 216, 177-183.
[Püschel 1982] Püschel, G.; Mentlein, R.; Heymann, E. Isolation and characterization of dipeptidyl peptidase IV from human placenta (1982), Eur. J. Biochem., 126, 359-365.
[Mentlein 1982] Mentlein, R.; Heymann, E. Dipeptidyl peptidase IV inhibits the polymerization of fibrin monomers (1982), Arch. Biochem. Biophys., 217, 748-750.
[Kojima 1980] Kojima, K.; Hama, T.; Kato, T.; Nagatsu, T. Rapid chromatographic purification of dipeptidyl peptidase IV in human submaxillary gland (1980), J. Chromatogr., 189, 233-240.
[Shibuya-Saruta 1996] Shibuya-Saruta, H.; Kasahara, Y.; Hashimoto, Y. Human serum dipeptidyl peptidase IV (DPPIV) and its unique properties (1996), J. Clin. Lab. Anal., 10, 435-440.
[Hendriks 1988] Hendriks, D.; de Meester, I.; Umiel, T.; Vanhoof, G.; Scharpe, S.; Yaron, A. Dipeptidy peptidas IV activity in stimulated T lymphocytes (1988), Biochem. Soc. Trans., 16, 365-366.
[Schön 1987] Schön, E.; Jahn, S.; Kiessig, S.T.; Demuth, H.U.; Neubert, K.; Barth, A.; von Baehr, R.; Ansorge, S. The role of dipeptidyl peptidase IV in human T lymphocyte activation. Inhibitors and antibodies against dipeptidyl peptidase IV suppress lymphocyte proliferation and immunoglobulin synthesis in vitro (1987), Eur. J. Immunol., 17, 1821-1826.
[Lambeir 1996] Lambeir, A.M.; Borloo, M.; de Meester, I.; Belyaev, A.; Augustyns, K.; Hendriks, D.; Scharpe, S.; Haemers, A. Dipeptide-derived diphenyl phosphonate esters: mechanism-based inhibitors of dipeptidyl peptidase IV (1996), Biochim. Biophys. Acta, 1290, 76-82.
[Iwaki-Egawa 1998] Iwaki-Egawa, S.; Watanabe, Y.; Kikuya, Y.; Fujimoto, Y. Dipeptidyl peptidase IV from human serum: purification, characterization, and N-terminal amino acid sequence (1998), J. Biochem., 124, 428-433.
[De Meester 1992] De Meester, I.; Vanhoof, G.; Hendriks, D.; Demuth, H.U.; Yaron, A.; Scharpe, S. Characterization of dipeptidyl peptidase IV (CD26) from human lymphocytes (1992), Clin. Chim. Acta, 210, 23-24.
[Misumi 1992] Misumi, Y.; Hayashi, Y.; Arakawa, F.; Ikehara, Y. Molecular cloning and sequence analysis of human dipeptidyl peptidase IV, a serine proteinase on the cell surface (1992), Biochim. Biophys. Acta, 1131, 333-336.
[Schön 1991] Schön, E.; Born, I.; Demuth, H.U.; Faust, J.; Neubert, K.; Steinmetzer, T.; Barth, A.; Ansorge, S. Dipeptidyl peptidase IV in the immune system. Effects of specific enzyme inhibitors on activity of dipeptidyl peptidase IV and proliferation of human lymphocytes (1991), Biol. Chem. Hoppe-Seyler, 372, 305-311.
[Chikuma 1990] Chikuma, T.; Hama, T.; Nagatsu, T.; Kumegawa, M.; Kato, T. Purification and properties of dipeptidyl peptidase IV from human urine (1990), Biol. Chem. Hoppe-Seyler, 371, 325-330.
[Oefner 2003] Oefner, C.; D'Arcy, A.; Mac Sweeney, A.; Pierau, S.; Gardiner, R.; Dale, G.E. High-resolution structure of human apo dipeptidyl peptidase IV/CD26 and its complex with 1-[([2-[(5-iodopyridin-2-yl)amino]-ethyl]amino)-acetyl]-2-cyano-(S)-pyrrol idine (2003), Acta Crystallogr. Sect. D, 59, 1206-1212.
[Hiramatsu 2003a] Hiramatsu, H.; Kyono, K.; Shima, H.; Fukushima, C.; Sugiyama, S.; Inaka, K.; Yamamoto, A.; Shimizu, R. Crystallization and preliminary X-ray study of human dipeptidyl peptidase IV (DPPIV) (2003), Acta Crystallogr. Sect. D, 59, 595-596.
[Mrestani-Klaus 2000] Mrestani-Klaus, C.; Fengler, A.; Faust, J.; Brandt, W.; Wrenger, S.; Reinhold, D.; Ansorge, S.; Neubert, K. N-terminal HIV-1 Tat nonapeptides as inhibitors of dipeptidyl peptidase IV. Conformational characterization (2000), Adv. Exp. Med. Biol., 477, 125-129.
[Kaehne 2000] Kaehne, T.; Reinhold, D.; Neubert, K.; Born, I.; Faust, J.; Ansorge, S. Signal transduction events induced or affected by inhibition of the catalytic activity of dipeptidyl peptidase IV (DP IV, CD26) (2000), Adv. Exp. Med. Biol., 477, 131-137.
[Baer 2003] Baer, J.W.; Gerhartz, B.; Hoffmann, T.; Rosche, F.; Demuth, H.U. Characterisation of human DP IV produced by a Pichia pastoris expression system (2003), Adv. Exp. Med. Biol., 524, 103-108.
[Malik 2003] Malik, R.; Busek, P.; Mares, V.; Sevcik, J.; Kleibl, Z.; Sedo, A. Dipeptidyl peptidase-IV activity and/or structure homologues (DASH) in transformed neuroectodermal cells (2003), Adv. Exp. Med. Biol., 524, 95-102.
[Pala 2003] Pala, L.; Mannucci, E.; Pezzatini, A.; Ciani, S.; Sardi, J.; Raimondi, L.; Ognibene, A.; Cappadona, A.; Vannelli, B.G.; Rotella, C.M. Dipeptidyl peptidase-IV expression and activity in human glomerular endothelial cells (2003), Biochem. Biophys. Res. Commun., 310, 28-31.
[Leiting 2003] Leiting, B.; Pryor, K.D.; Wu, J.K.; Marsilio, F.; Patel, R.A.; Craik, C.S.; Ellman, J.A.; Cummings, R.T.; Thornberry, N.A. Catalytic properties and inhibition of proline-specific dipeptidyl peptidases II, IV and VII (2003), Biochem. J., 371, 525-532.
[Durinx 2000] Durinx, C.; Lambeir, A.M.; Bosmans, E.; Falmagne, J.B.; Berghmans, R.; Haemers, A.; Scharpe, S.; De Meester, I. Molecular characterization of dipeptidyl peptidase activity in serum. Soluble CD26/dipeptidyl peptidase IV is responsible for the release of X-Pro dipeptides (2000), Eur. J. Biochem., 267, 5608-5613.
[Lorey 2003] Lorey, S.; Stockel-Maschek, A.; Faust, J.; Brandt, W.; Stiebitz, B.; Gorrell, M.D.; Kahne, T.; Mrestani-Klaus, C.; Wrenger, S.; Reinhold, D.; Ansorge, S.; Neubert, K. Different modes of dipeptidyl peptidase IV (CD26) inhibition by oligopeptides derived from the N-terminus of HIV-1 Tat indicate at least two inhibitor binding sites (2003), Eur. J. Biochem., 270, 2147-2156.
[Busek 2004] Busek, P.; Malik, R.; Sedo, A. Dipeptidyl peptidase IV activity and/or structure homologues (DASH) and their substrates in cancer (2004), Int. J. Biochem. Cell Biol., 36, 408-421.
[Rasmussen 2003] Rasmussen, H.B.; Branner, S.; Wiberg, F.C.; Wagtmann, N. Crystal structure of human dipeptidyl peptidase IV/CD26 in complex with a substrate analog (2003), Nat. Struct. Biol., 10, 19-25.
[Aertgeerts 2004a] Aertgeerts, K.; Ye, S.; Shi, L.; Prasad, S.G.; Witmer, D.; Chi, E.; Sang, B.C.; Wijnands, R.A.; Webb, D.R.; Swanson, R.V. N-linked glycosylation of dipeptidyl peptidase IV (CD26): effects on enzyme activity, homodimer formation, and adenosine deaminase binding (2004), Protein Sci., 13, 145-154.
[Aertgeerts 2004b] Aertgeerts, K.; Ye, S.; Tennant, M.G.; Kraus, M.L.; Rogers, J.; Sang, B.C.; Skene, R.J.; Webb, D.R.; Prasad, G.S. Crystal structure of human dipeptidyl peptidase IV in complex with a decapeptide reveals details on substrate specificity and tetrahedral intermediate formation (2004), Protein Sci., 13, 412-421.
[Thoma 2003] Thoma, R.; Loffler, B.; Stihle, M.; Huber, W.; Ruf, A.; Hennig, M. Structural basis of proline-specific exopeptidase activity as observed in human dipeptidyl peptidase-IV (2003), Structure, 11, 947-959.
[Sakashita 2006] Sakashita, H.; Akahoshi, F.; Kitajima, H.; Tsutsumiuchi, R.; Hayashi, Y. [(S)-gamma-(Arylamino)prolyl]thiazolidine compounds as a novel series of potent and stable DPP-IV inhibitors (2006), Bioorg. Med. Chem., 14, 3662-3671.
[Brandt 2006] Brandt, I.; Lambeir, A.M.; Ketelslegers, J.M.; Vanderheyden, M.; Scharpe, S.; De Meester, I. Dipeptidyl-peptidase IV converts intact B-type natriuretic peptide into its des-SerPro form (2006), Clin. Chem., 52, 82-87.
[Balzarini 2004] Balzarini, J.; Andersson, E.; Schols, D.; Proost, P.; Van Damme, J.; Svennerholm, B.; Horal, P.; Vahlne, A. Obligatory involvement of CD26/dipeptidyl peptidase IV in the activation of the antiretroviral tripeptide glycylprolylglycinamide (GPG-NH(2)) (2004), Int. J. Biochem. Cell Biol., 36, 1848-1859.
[Reinhold 2007] Reinhold, D.; Biton, A.; Goihl, A.; Pieper, S.; Lendeckel, U.; Faust, J.; Neubert, K.; Bank, U.; Taeger, M.; Ansorge, S.; Brocke, S. Dual inhibition of dipeptidyl peptidase IV and aminopeptidase N suppresses inflammatory immune responses (2007), Ann. N. Y. Acad. Sci., 1110, 402-409.
[Miller 2006] Miller, S.; St Onge, E.L. Sitagliptin: a dipeptidyl peptidase IV inhibitor for the treatment of type 2 diabetes (2006), Ann. Pharmacother., 40, 1336-1343.
[Ahren 2007a] Ahren, B. DPP-4 inhibitors (2007), Best Pract. Res. Clin. Endocrinol. Metab., 21, 517-533.
[Fukushima 2008a] Fukushima, H.; Hiratate, A.; Takahashi, M.; Mikami, A.; Saito-Hori, M.; Munetomo, E.; Kitano, K.; Chonan, S.; Saito, H.; Suzuki, A.; Takaoka, Y.; Yamamoto, K. Synthesis and structure-activity relationships of potent 4-fluoro-2-cyanopyrrolidine dipeptidyl peptidase IV inhibitors (2008), Bioorg. Med. Chem., 16, 4093-4106.
[Yoshida 2007] Yoshida, T.; Sakashita, H.; Akahoshi, F.; Hayashi, Y. [(S)-gamma-(4-Aryl-1-piperazinyl)-l-prolyl]thiazolidines as a novel series of highly potent and long-lasting DPP-IV inhibitors (2007), Bioorg. Med. Chem. Lett., 17, 2618-2621.
[Drucker 2007] Drucker, D.J. Dipeptidyl peptidase-4 inhibition and the treatment of type 2 diabetes: preclinical biology and mechanisms of action (2007), Diabetes Care, 30, 1335-1343.
[Yasuda 2006] Yasuda, N.; Nagakura, T.; Inoue, T.; Yamazaki, K.; Katsutani, N.; Takenaka, O.; Clark, R.; Matsuura, F.; Emori, E.; Yoshikawa, S.; Kira, K.; Ikuta, H.; Okada, T.; Saeki, T.; Asano, O.; Tanaka, I. E3024, 3-but-2-ynyl-5-methyl-2-piperazin-1-yl-3,5-dihydro-4H-imidazo[4,5-d]pyridazin-4-one tosylate, is a novel, selective and competitive dipeptidyl peptidase-IV inhibitor (2006), Eur. J. Pharmacol., 548, 181-187.
[Duffy 2007b] Duffy, N.A.; Green, B.D.; Irwin, N.; Gault, V.A.; McKillop, A.M.; OHarte, F.P.; Flatt, P.R. Effects of antidiabetic drugs on dipeptidyl peptidase IV activity: nateglinide is an inhibitor of DPP IV and augments the antidiabetic activity of glucagon-like peptide-1 (2007), Eur. J. Pharmacol., 568, 278-286.
[Green 2006b] Green, B.D.; Flatt, P.R.; Bailey, C.J. Inhibition of dipeptidylpeptidase IV activity as a therapy of type 2 diabetes (2006), Expert. Opin. Emerg. Drugs, 11, 525-539.
[McIntosh 2008] McIntosh, C.H. Dipeptidyl peptidase IV inhibitors and diabetes therapy (2008), Front. Biosci., 13, 1753-1773.
[Campbell 2008] Campbell, T.B.; Broxmeyer, H.E. CD26 inhibition and hematopoiesis: a novel approach to enhance transplantation (2008), Front. Biosci., 13, 1795-1805.
[Byrd 2008] Byrd, J.B.; Touzin, K.; Sile, S.; Gainer, J.V.; Yu, C.; Nadeau, J.; Adam, A.; Brown, N.J. Dipeptidyl peptidase IV in angiotensin-converting enzyme inhibitor associated angioedema (2008), Hypertension, 51, 141-147.
[Yates 2007] Yates, N.A.; Deyanova, E.G.; Geissler, W.; Wiener, M.C.; Sachs, J.R.; Wong, K.K.; Thornberry, N.A.; Sinha Roy, R.; Settlage, R.E.; Hendrickson, R.C. Identification of peptidase substrates in human plasma by FTMS based differential mass spectrometry (2007), Int. J. Mass Spectrom., 259, 174-183.
[Thielitz 2007] Thielitz, A.; Reinhold, D.; Vetter, R.; Bank, U.; Helmuth, M.; Hartig, R.; Wrenger, S.; Wiswedel, I.; Lendeckel, U.; Kaehne, T.; Neubert, K.; Faust, J.; Zouboulis, C.C.; Ansorge, S.; Gollnick, H. Inhibitors of dipeptidyl peptidase IV and aminopeptidase N target major pathogenetic steps in acne initiation (2007), J. Invest. Dermatol., 127, 1042-1051.
[Madar 2006] Madar, D.J.; Kopecka, H.; Pireh, D.; Yong, H.; Pei, Z.; Li, X.; Wiedeman, P.E.; Djuric, S.W.; Von Geldern, T.W.; Fickes, M.G.; Bhagavatula, L.; McDermott, T.; Wittenberger, S.; Richards, S.J.; Longenecker, K.L.; Stewart, K.D.; Lubben, T.H.; Ballaron, S.J.; Stashko, M.A.; Long, M.A.; Wells, H.; Zinker, B.A. Discovery of (2-(4-((2-(2S,5R)-2-cyano-5-ethynyl-1-pyrrolidinyl)-2-oxoethyl)amino)-4-methyl-1-piperidinyl)-4-pyridinecarboxylic acid (ABT-279): a very potent, selective, effective, and well-tolerated inhibitor of dipeptidyl peptidase-IV, useful for the treatment of diabetes (2006), J. Med. Chem., 49, 6416-6420.
[Lai 2007] Lai, J.H.; Wu, W.; Zhou, Y.; Maw, H.H.; Liu, Y.; Milo, L.J.; Poplawski, S.E.; Henry, G.D.; Sudmeier, J.L.; Sanford, D.G.; Bachovchin, W.W. Synthesis and characterization of constrained peptidomimetic dipeptidyl peptidase IV inhibitors: amino-lactam boroalanines (2007), J. Med. Chem., 50, 2391-2398.
[Eckhardt 2007] Eckhardt, M.; Langkopf, E.; Mark, M.; Tadayyon, M.; Thomas, L.; Nar, H.; Pfrengle, W.; Guth, B.; Lotz, R.; Sieger, P.; Fuchs, H.; Himmelsbach, F. 8-(3-(R)-aminopiperidin-1-yl)-7-but-2-ynyl-3-methyl-1-(4-methyl-quinazolin-2-ylmethyl)-3,7-dihydropurine-2,6-dione (BI 1356), a highly potent, selective, long-acting, and orally bioavailable DPP-4 inhibitor for the treatment of type 2 diabetes (2007), J. Med. Chem., 50, 6450-6453.
[Davoodi 2007] Davoodi, J.; Kelly, J.; Gendron, N.H.; MacKenzie, A.E. The Simpson-Golabi-Behmel syndrome causative glypican-3, binds to and inhibits the dipeptidyl peptidase activity of CD26 (2007), Proteomics, 7, 2300-2310.
[Masur 2006] Masur, K.; Schwartz, F.; Entschladen, F.; Niggemann, B.; Zaenker, K.S. DPPIV inhibitors extend GLP-2 mediated tumour promoting effects on intestinal cancer cells (2006), Regul. Pept., 137, 147-155.
[Campbell 2007b] Campbell, T.B.; Hangoc, G.; Liu, Y.; Pollok, K.; Broxmeyer, H.E. Inhibition of CD26 in human cord blood CD34+ cells enhances their engraftment of nonobese diabetic/severe combined immunodeficiency mice (2007), Stem Cells Dev., 16, 347-354.
[Christopherson 2007] Christopherson, K.W.; Paganessi, L.A.; Napier, S.; Porecha, N.K. CD26 inhibition on CD34+ or lineage- human umbilical cord blood donor hematopoietic stem cells/hematopoietic progenitor cells improves long-term engraftment into NOD/SCID/Beta2null immunodeficient mice (2007), Stem Cells Dev., 16, 355-360.
[Moore 2008] Moore, K.B.; Saudek, C.D. Therapeutic potential of dipeptidyl peptidase-IV inhibitors in patients with diabetes mellitus (2008), Am. J. Ther., 15, 484-491.
[Tang 2009] Tang, H.K.; Tang, H.Y.; Hsu, S.C.; Chu, Y.R.; Chien, C.H.; Shu, C.H.; Chen, X. Biochemical properties and expression profile of human prolyl dipeptidase DPP9 (2009), Arch. Biochem. Biophys., 485, 120-127.
[Matsuyama-Yokono 2008] Matsuyama-Yokono, A.; Tahara, A.; Nakano, R.; Someya, Y.; Nagase, I.; Hayakawa, M.; Shibasaki, M. ASP8497 is a novel selective and competitive dipeptidyl peptidase-IV inhibitor with antihyperglycemic activity (2008), Biochem. Pharmacol., 76, 98-107.
[Jost 2009] Jost, M.M.; Lamerz, J.; Tammen, H.; Menzel, C.; De Meester, I.; Lambeir, A.M.; Augustyns, K.; Scharpe, S.; Zucht, H.D.; Rose, H.; Juergens, M.; Schulz-Knappe, P.; Budde, P. In vivo profiling of DPP4 inhibitors reveals alterations in collagen metabolism and accumulation of an amyloid peptide in rat plasma (2009), Biochem. Pharmacol., 77, 228-237.
[Ammirati 2009] Ammirati, M.J.; Andrews, K.M.; Boyer, D.D.; Brodeur, A.M.; Danley, D.E.; Doran, S.D.; Hulin, B.; Liu, S.; McPherson, R.K.; Orena, S.J.; Parker, J.C.; Polivkova, J.; Qiu, X.; Soglia, C.B.; Treadway, J.L.; VanVolkenburg, M.A.; Wilder, D.C.; Piotrowski, D.W. (3,3-Difluoro-pyrrolidin-1-yl)-[(2S,4S)-(4-(4-pyrimidin-2-yl)-piperazin-1-yl)-pyrrolidin-2-yl]-methanone: a potent, selective, orally active dipeptidyl peptidase IV inhibitor (2009), Bioorg. Med. Chem. Lett., 19, 1991-1995.
[Hu 2009] Hu, C.X.; Huang, H.; Zhang, L.; Huang, Y.; Shen, Z.F.; Cheng, K.D.; Du, G.H.; Zhu, P. A new screening method based on yeast-expressed human dipeptidyl peptidase IV and discovery of novel inhibitors (2009), Biotechnol. Lett., 31, 979-984.
[Fukushima 2008b] Fukushima, H.; Hiratate, A.; Takahashi, M.; Saito-Hori, M.; Munetomo, E.; Kitano, K.; Saito, H.; Takaoka, Y.; Yamamoto, K. Synthesis and structure-activity relationships of potent 1-(2-substituted-aminoacetyl)-4-fluoro-2-cyanopyrrolidine dipeptidyl peptidase IV inhibitors (2008), Chem. Pharm. Bull., 56, 1110-1117.
[Christopher 2008] Christopher, R.; Covington, P.; Davenport, M.; Fleck, P.; Mekki, Q.A.; Wann, E.R.; Karim, A. Pharmacokinetics, pharmacodynamics, and tolerability of single increasing doses of the dipeptidyl peptidase-4 inhibitor alogliptin in healthy male subjects (2008), Clin. Ther., 30, 513-527.
[Gupta 2009a] Gupta, R.; Walunj, S.S.; Tokala, R.K.; Parsa, K.V.; Singh, S.K.; Pal, M. Emerging drug candidates of dipeptidyl peptidase IV (DPP IV) inhibitor class for the treatment of type 2 diabetes (2009), Curr. Drug Targets, 10, 71-87.
[Pei 2008] Pei, Z. From the bench to the bedside: dipeptidyl peptidase IV inhibitors, a new class of oral antihyperglycemic agents (2008), Curr. Opin. Drug Discov. Devel., 11, 512-532.
[Deacon 2008b] Deacon, C.F. Alogliptin, a potent and selective dipeptidyl peptidase-IV inhibitor for the treatment of type 2 diabetes (2008), Curr. Opin. Investig. Drugs, 9, 402-413.
[Garcia-Soria 2008] Garcia-Soria, G.; Gonzalez-Galvez, G.; Argoud, G.M.; Gerstman, M.; Littlejohn, T.W.; Schwartz, S.L.; OFarrell, A.M.; Li, X.; Cherrington, J.M.; Bennett, C.; Guler, H.P. The dipeptidyl peptidase-4 inhibitor PHX1149 improves blood glucose control in patients with type 2 diabetes mellitus (2008), Diabetes Obes. Metab., 10, 293-300.
[Dai 2008] Dai, H.; Gustavson, S.M.; Preston, G.M.; Eskra, J.D.; Calle, R.; Hirshberg, B. Non-linear increase in GLP-1 levels in response to DPP-IV inhibition in healthy adult subjects (2008), Diabetes Obes. Metab., 10, 506-513.
[Lee 2008] Lee, B.; Shi, L.; Kassel, D.B.; Asakawa, T.; Takeuchi, K.; Christopher, R.J. Pharmacokinetic, pharmacodynamic, and efficacy profiles of alogliptin, a novel inhibitor of dipeptidyl peptidase-4, in rats, dogs, and monkeys (2008), Eur. J. Pharmacol., 589, 306-314.
[Gallwitz 2008] Gallwitz, B. Saxagliptin, a dipeptidyl peptidase IV inhibitor for the treatment of type 2 diabetes (2008), IDrugs, 11, 906-917.
[Serra 2008] Serra, D.; He, Y.L.; Bullock, J.; Riviere, G.J.; Balez, S.; Schwartz, S.; Wang, Y.; Ligueros-Saylan, M.; Jarugula, V.; Dole, W.P. Evaluation of pharmacokinetic and pharmacodynamic interaction between the dipeptidyl peptidase IV inhibitor vildagliptin, glyburide and pioglitazone in patients with Type 2 diabetes (2008), Int. J. Clin. Pharmacol. Ther., 46, 349-364.
[Forssmann 2008] Forssmann, U.; Stoetzer, C.; Stephan, M.; Kruschinski, C.; Skripuletz, T.; Schade, J.; Schmiedl, A.; Pabst, R.; Wagner, L.; Hoffmann, T.; Kehlen, A.; Escher, S.E.; Forssmann, W.G.; Elsner, J.; von Hoersten, S. Inhibition of CD26/dipeptidyl peptidase IV enhances CCL11/eotaxin-mediated recruitment of eosinophils in vivo (2008), J. Immunol., 181, 1120-1127.
[Connolly 2008] Connolly, B.A.; Sanford, D.G.; Chiluwal, A.K.; Healey, S.E.; Peters, D.E.; Dimare, M.T.; Wu, W.; Liu, Y.; Maw, H.; Zhou, Y.; Li, Y.; Jin, Z.; Sudmeier, J.L.; Lai, J.H.; Bachovchin, W.W. Dipeptide boronic acid inhibitors of dipeptidyl peptidase IV: determinants of potency and in vivo efficacy and safety (2008), J. Med. Chem., 51, 6005-6013.
[Thomas 2008] Thomas, L.; Eckhardt, M.; Langkopf, E.; Tadayyon, M.; Himmelsbach, F.; Mark, M. (R)-8-(3-amino-piperidin-1-yl)-7-but-2-ynyl-3-methyl-1-(4-methyl-quinazolin-2-ylmethyl)-3,7-dihydro-purine-2,6-dione (BI 1356), a novel xanthine-based dipeptidyl peptidase 4 inhibitor, has a superior potency and longer duration of action compared with oth (2008), J. Pharmacol. Exp. Ther., 325, 175-182.
[Kuehlmann 2009] Kuehlmann, U.C.; Chwieralski, C.E.; van den Brule, S.; Roecken, C.; Reinhold, D.; Welte, T.; Buehling, F. Modulation of cytokine production and silica-induced lung fibrosis by inhibitors of aminopeptidase N and of dipeptidyl peptidase-IV-related proteases (2009), Life Sci., 84, 1-11.
[Someya 2008] Someya, Y.; Tahara, A.; Nakano, R.; Matsuyama-Yokono, A.; Nagase, I.; Fukunaga, Y.; Takasu, T.; Hayakawa, M.; Shibasaki, M. Pharmacological profile of ASP8497, a novel, selective, and competitive dipeptidyl peptidase-IV inhibitor, in vitro and in vivo (2008), Naunyn Schmiedebergs Arch. Pharmacol., 377, 209-217.
[Pentzien 2008] Pentzien, A.K.; Meisel, H. Transepithelial transport and stability in blood serum of angiotensin-I-converting enzyme inhibitory dipeptides (2008), Z. Naturforsch. C, 63, 451-459.
[Yeh 2010] Yeh, T.K.; Tsai, T.Y.; Hsu, T.; Cheng, J.H.; Chen, X.; Song, J.S.; Shy, H.S.; Chiou, M.C.; Chien, C.H.; Tseng, Y.J.; Huang, C.Y.; Yeh, K.C.; Huang, Y.L.; Huang, C.H.; Huang, Y.W.; Wang, M.H.; Tang, H.K.; Chao, Y.S.; Chen, C.T.; Jiaang, W.T. (2S,4S)-1-[2-(1,1-dimethyl-3-oxo-3-pyrrolidin-1-yl-propylamino)acetyl]-4-fluoro-pyrrolidine-2-carbonitrile: a potent, selective, and orally bioavailable dipeptide-derived inhibitor of dipeptidyl peptidase IV (2010), Bioorg. Med. Chem. Lett., 20, 3596-3600.
[Lim 2009] Lim, K.S.; Cho, J.Y.; Kim, B.H.; Kim, J.R.; Kim, H.S.; Kim, D.K.; Kim, S.H.; Yim, H.J.; Lee, S.H.; Shin, S.G.; Jang, I.J.; Yu, K.S. Pharmacokinetics and pharmacodynamics of LC15-0444, a novel dipeptidyl peptidase IV inhibitor, after multiple dosing in healthy volunteers (2009), Br. J. Clin. Pharmacol., 68, 883-890.
[Kajiyama 2010] Kajiyama, H.; Shibata, K.; Ino, K.; Mizutani, S.; Nawa, A.; Kikkawa, F. The expression of dipeptidyl peptidase IV (DPPIV/CD26) is associated with enhanced chemosensitivity to paclitaxel in epithelial ovarian carcinoma cells (2010), Cancer Sci., 101, 347-354.
[Vanderheyden 2009] Vanderheyden, M.; Bartunek, J.; Goethals, M.; Verstreken, S.; Lambeir, A.M.; De Meester, I.; Scharpe, S. Dipeptidyl-peptidase IV and B-type natriuretic peptide. From bench to bedside (2009), Clin. Chem. Lab. Med., 47, 248-252.
[Kuepeli 2009] Kuepeli, E.; Karnak, D.; Elguen, S.; Argueder, E.; Kayacan, O. Concurrent measurement of adenosine deaminase and dipeptidyl peptidase IV activity in the diagnosis of tuberculous pleural effusion (2009), Diagn. Microbiol. Infect. Dis., 65, 365-371.
[Wang 2009] Wang, L.; Zhang, B.; Ji, J.; Li, B.; Yan, J.; Zhang, W.; Wu, Y.; Wang, X. Synthesis and evaluation of structurally constrained imidazolidin derivatives as potent dipeptidyl peptidase IV inhibitors (2009), Eur. J. Med. Chem., 44, 3318-3322.
[Yu 2010] Yu, D.M.; Yao, T.W.; Chowdhury, S.; Nadvi, N.A.; Osborne, B.; Church, W.B.; McCaughan, G.W.; Gorrell, M.D. The dipeptidyl peptidase IV family in cancer and cell biology (2010), FEBS J., 277, 1126-1144.
[Kotackova 2009] Kotackova, L.; Balaziova, E.; Sedo, A. Expression pattern of dipeptidyl peptidase IV activity and/or structure homologues in cancer (2009), Folia Biol. (Praha), 55, 77-84.
[Maalouf 2010] Maalouf, K.; Jia, J.; Rizk, S.; Brogden, G.; Keiser, M.; Das, A.; Naim, H.Y. A modified lipid composition in Fabry disease leads to an intracellular block of the detergent-resistant membrane-associated dipeptidyl peptidase IV (2010), J. Inherit. Metab. Dis., 33, 445-449.
[Diez-Torrubia 2010] Diez-Torrubia, A.; Garcia-Aparicio, C.; Cabrera, S.; De Meester, I.; Balzarini, J.; Camarasa, M.J.; Velazquez, S. Application of the dipeptidyl peptidase IV (DPPIV/CD26) based prodrug approach to different amine-containing drugs (2010), J. Med. Chem., 53, 559-572.
[Beesley 2009] Beesley, C.E.; Young, E.P.; Finnegan, N.; Jackson, M.; Mills, K.; Vellodi, A.; Cleary, M.; Winchester, B.G. Discovery of a new biomarker for the mucopolysaccharidoses (MPS), dipeptidyl peptidase IV (DPP-IV; CD26), by SELDI-TOF mass spectrometry (2009), Mol. Genet. Metab., 96, 218-224.
[Fletcher 2010] Fletcher, M.A.; Zeng, X.R.; Maher, K.; Levis, S.; Hurwitz, B.; Antoni, M.; Broderick, G.; Klimas, N.G. Biomarkers in chronic fatigue syndrome: evaluation of natural killer cell function and dipeptidyl peptidase IV/CD26 (2010), PLoS ONE, 5, e10817.
[Lawandi 2009] Lawandi, J.; Toumieux, S.; Seyer, V.; Campbell, P.; Thielges, S.; Juillerat-Jeanneret, L.; Moitessier, N. Constrained peptidomimetics reveal detailed geometric requirements of covalent prolyl oligopeptidase inhibitors (2009), J. Med. Chem., 52, 6672-6684.
[Bar-Or 2013] Bar-Or, D.; Slone, D.S.; Mains, C.W.; Rael, L.T. Dipeptidyl peptidase IV activity in commercial solutions of human serum albumin (2013), Anal. Biochem., 441, 13-17.
[Zhu 2013] Zhu, L.; Li, Y.; Qiu, L.; Su, M.; Wang, X.; Xia, C.; Qu, Y.; Li, J.; Li, J.; Xiong, B.; Shen, J. Design and synthesis of 4-(2,4,5-trifluorophenyl)butane-1,3-diamines as dipeptidyl peptidase IV inhibitors (2013), ChemMedChem, 8, 1104-1116.
[Li 2014] Li, Y.; Li, Z.; Zhang, J. Dipeptidyl peptidase IV reduces trophoblast invasion by inhibiting the activity of MMPs (2014), Int. J. Dev. Biol., 58, 349-353.
[Dimitrova 2012] Dimitrova, M.; Ivanov, I.; Todorova, R.; Stefanova, N.; Moskova-Doumanova, V.; Topouzova-Hristova, T.; Saynova, V.; Stephanova, E. Comparison of the activity levels and localization of dipeptidyl peptidase IV in normal and tumor human lung cells (2012), Tissue Cell, 44, 74-79.
[Busek 2015] Busek, P.; Hrabal, P.; Fric, P.; Sedo, A. Co-expression of the homologous proteases fibroblast activation protein and dipeptidyl peptidase-IV in the adult human Langerhans islets (2015), Histochem. Cell Biol., 143, 497-504 .